Pathway: isopentenyl diphosphate biosynthesis via DXP pathway
Organism: Streptomyces coelicolor (strain ATCC BAA-471 / A3(2) / M145)

Class: Isoprenoid biosynthesis

Sub-pathway: isopentenyl diphosphate from 1-deoxy-D-xylulose 5-phosphate
Step 1 of 6: 1-deoxy-D-xylulose 5-phosphate reductoisomerase, gene dxr (SCO5694), UniProt Q9KYS1, EC 1.1.1.267
  1-deoxy-D-xylulose 5-phosphate + NADPH + H(+) => 2-C-methyl-D-erythritol 4-phosphate + NADP(+) [RHEA:13717]
  Cofactors: Mg(2+), Mn(2+)
  Evidence for the pathway: by sequence model
Step 2 of 6: 2-C-methyl-D-erythritol 4-phosphate cytidylyltransferase, gene ispD (SCO4233), UniProt Q9L0Q8, EC 2.7.7.60
  2-C-methyl-D-erythritol 4-phosphate + CTP + H(+) = 4-CDP-2-C-methyl-D-erythritol + diphosphate [RHEA:13429]
  Evidence for the pathway: by sequence model
Step 3 of 6: 4-diphosphocytidyl-2-C-methyl-D-erythritol kinase, gene ispE (SCO3148), UniProt Q9K3R6, EC 2.7.1.148
  4-CDP-2-C-methyl-D-erythritol + ATP = 4-CDP-2-C-methyl-D-erythritol 2-phosphate + ADP + H(+) [RHEA:18437]
  Function: Catalyzes the phosphorylation of the position 2 hydroxy group of 4-diphosphocytidyl-2C-methyl-D-erythritol.
  Evidence for the pathway: by sequence model
Step 4 of 6: 2-C-methyl-D-erythritol 2,4-cyclodiphosphate synthase, gene ispF (SCO4234), UniProt Q9L0Q7, EC 4.6.1.12
  4-CDP-2-C-methyl-D-erythritol 2-phosphate = 2-C-methyl-D-erythritol 2,4-cyclic diphosphate + CMP [RHEA:23864]
  Cofactors: a divalent metal cation
  Function: Involved in the biosynthesis of isopentenyl diphosphate (IPP) and dimethylallyl diphosphate (DMAPP), two major building blocks of isoprenoid compounds. Catalyzes the conversion of 4-diphosphocytidyl-2-C-methyl-D-erythritol 2-phosphate (CDP-ME2P) to 2-C-methyl-D-erythritol 2,4-cyclodiphosphate (ME-CPP) with a corresponding release of cytidine 5-monophosphate (CMP).
  Evidence for the pathway: by sequence model
Step 5 of 6: 4-hydroxy-3-methylbut-2-en-1-yl diphosphate synthase (flavodoxin) 1, gene ispG1 (SCO6767), UniProt Q9X7W2, EC 1.17.7.3
  (2E)-4-hydroxy-3-methylbut-2-enyl diphosphate + oxidized [flavodoxin] + H2O + 2 H(+) = 2-C-methyl-D-erythritol 2,4-cyclic diphosphate + reduced [flavodoxin] [RHEA:43604]
  Cofactors: [4Fe-4S] cluster
  Function: Converts 2C-methyl-D-erythritol 2,4-cyclodiphosphate (ME-2,4cPP) into 1-hydroxy-2-methyl-2-(E)-butenyl 4-diphosphate.
  Evidence for the pathway: by sequence model
Step 5 of 6: 4-hydroxy-3-methylbut-2-en-1-yl diphosphate synthase (flavodoxin) 2, gene ispG2 (SCO5696), UniProt Q9KYR9, EC 1.17.7.3
  (2E)-4-hydroxy-3-methylbut-2-enyl diphosphate + oxidized [flavodoxin] + H2O + 2 H(+) = 2-C-methyl-D-erythritol 2,4-cyclic diphosphate + reduced [flavodoxin] [RHEA:43604]
  Cofactors: [4Fe-4S] cluster
  Evidence for the pathway: by sequence model
Step 6 of 6: 4-hydroxy-3-methylbut-2-enyl diphosphate reductase, gene ispH (SCO5058), UniProt Q9FBM1, EC 1.17.7.4
  isopentenyl diphosphate + 2 oxidized [2Fe-2S]-[ferredoxin] + H2O = (2E)-4-hydroxy-3-methylbut-2-enyl diphosphate + 2 reduced [2Fe-2S]-[ferredoxin] + 2 H(+) [RHEA:24488]
  dimethylallyl diphosphate + 2 oxidized [2Fe-2S]-[ferredoxin] + H2O = (2E)-4-hydroxy-3-methylbut-2-enyl diphosphate + 2 reduced [2Fe-2S]-[ferredoxin] + 2 H(+) [RHEA:24825]
  Cofactors: [4Fe-4S] cluster
  Evidence for the pathway: by sequence model
